4,6,7-Trihydroxy-1,2,3,4-tetrahydroisoquinoline (Homo sapiens): relations recorded in Recon X
The pairs below are inferred automatically from reactions and complexes. Any citations are for those, not for the pair itself.

4,6,7-Trihydroxy-1,2,3,4-tetrahydroisoquinoline is produced from formaldehyde [PMID 8891913]; noradrenaline [PMID 8891913].
4,6,7-Trihydroxy-1,2,3,4-tetrahydroisoquinoline is used to produce formaldehyde [PMID 8891913]; noradrenaline [PMID 8891913].